Organism: Clostridium beijerincki NCIMB 8052
Source: RegPrecise 3
Regulator type: RNA regulatory element
Size: 10 genes in 3 operons
Method: comparative genomics reconstruction; positions are relative to the first gene's start codon

Regulated operons:
- pyrP. Element: TTTTAATTTAGTTCA... at -38 (score 29.4). Genes: pyrP (Cbei_1715): Uracil permease.
- pyrB-pyrI-pyrC-pyrF-pyrK-pyrD-pyrE. Element: TAACCTTTAATTTGA... at -165 (score 37.4). Genes: pyrB (Cbei_1000): Aspartate carbamoyltransferase (EC 2.1.3.2); pyrI (Cbei_1001): Aspartate carbamoyltransferase regulatory chain (PyrI); pyrC (Cbei_1002): Dihydroorotase (EC 3.5.2.3); pyrF (Cbei_1003): Orotidine 5'-phosphate decarboxylase (EC 4.1.1.23); pyrK (Cbei_1004): Dihydroorotate dehydrogenase electron transfer subunit (EC 1.3.3.1); pyrD (Cbei_1005): Dihydroorotate dehydrogenase, catalytic subunit (EC 1.3.3.1); pyrE (Cbei_1006): Orotate phosphoribosyltransferase (EC 2.4.2.10).
- carA-carB. Element: TACACTTTAACTTGG... at -232 (score 33.9). Genes: carA (Cbei_0028): Carbamoyl-phosphate synthase small chain (EC 6.3.5.5); carB (Cbei_0029): Carbamoyl-phosphate synthase large chain (EC 6.3.5.5).

Regulon: PyrR regulon
Biological process: Pyrimidine metabolism
Effector: PyrR
Regulator family: RF00515
Regulog: PyrR - Clostridiaceae
